MicroRNAs, Long Non-Coding RNAs, and Circular RNAs in the Redox Control of Cell Senescence
MicroRNAs, Long Non-Coding RNAs, and Circular RNAs in the Redox Control of Cell Senescence. Daniele Lettieri-Barbato, et al. Antioxidants (Basel). 2022 Mar;11(3):480. PMC8944605, F3

Summary of major pathways initiating senescence through ROS/RNS deregulation. (A) Failure of the antioxidant transcription program arising from NRF2 defects can induce senescence. In fact, NRF2 promotes the induction of numerous cytoprotective genes harboring ARE/s cis-element/s in their promoters. NRF2 also engages protective mechanisms to ferroptosis, thus preventing iron accumulation. Under redox imbalance, numerous molecular effectors/factors can mediate senescence-associated growth arrest. This relies on the activation of the p53/p21CIP1 and p16INK4a/Rb pathways. Persistent DDR activates the p53/p21CIP1pathway, while epigenetic changes due to downregulation of BMI-1 and EZH2 proteins of the PCRs complex, induces p16INK4a/Rb pathway and establishes the SASP profile. SASP induction is mainly regulated by the redox-sensitive NF-κB pathway, along with C/EBPβ, GATA4, and JNK transcription factors. Dysfunctional mitochondria can also promote SASP (not shown). Mitochondrial dysfunctions increase ROS/RNS levels that also contribute to telomere damage and epigenetic modifications, and thus sustain senescence. Reduced levels of NAD+, a mitochondrial metabolite, affects the activities of sirtuins (SIRT1–7), thus provoking senescence by the p53/p21 pathway. Alteration of the NAD+/sirtuin pathway also impacts negatively on FOXO and PGC-1α activities, with consequent ROS elevation and mitochondrial dysfunctions. FOXO transcription factors increase catalase and SOD2 expression. FOXO1/3 are primarily inhibited by AKT and activation of AKT gives rise to senescence through increased intracellular ROS levels. FOXO4 activated by JNK induces senescence by engaging the p21 pathway. Low NAD+ amounts sustained by dysfunction of PARP1 and NAMPT enzymes also induce senescence. (B) Overview of non-coding RNAs deregulated in senescence that can modulate ROS/RNS signaling pathways. Up and down arrows indicate ncRNA levels that have been found as increased or decreased, respectively in various models of oxidative stress-induced senescence.

Possible Homo sapiens genes, matched automatically to the figure's text: GATA4, EZH2, BMI1, MIAT, UCA1, HOTAIR, HIF1A, NAMPT, F3, SIRT3, SIRT5, SIRT2, SIRT1, SIRT6, SIRT4, SIRT7, H19
